Organism: Escherichia coli O81 (strain ED1a)

Member: Phosphoglycerol transferase I, gene mdoB (ECED1_5227), UniProt B7N380, EC 2.7.8.20
  a phosphatidylglycerol + a membrane-derived-oligosaccharide D-glucose = a 1,2-diacyl-sn-glycerol + a membrane-derived-oligosaccharide 6-(glycerophospho)-D-glucose.
  Location: Cell inner membrane; Multi-pass membrane protein
  Evidence for the pathway: by sequence model
Member: Glucans biosynthesis protein C, gene mdoC (ECED1_1191), UniProt B7MTH8, EC 2.1.-.-
  Location: Cell membrane; Multi-pass membrane protein
  Function: Necessary for the succinyl substitution of periplasmic glucans. Could catalyze the transfer of succinyl residues from the cytoplasmic side of the membrane to the nascent glucan backbones on the periplasmic side of the membrane.
  Evidence for the pathway: by sequence model
Member: Glucans biosynthesis protein G, gene mdoG (ECED1_1194), UniProt B7MTI1
  Location: Periplasm
  Function: Involved in the biosynthesis of osmoregulated periplasmic glucans (OPGs).
  Evidence for the pathway: by sequence model

Pathway: osmoregulated periplasmic glucan (OPG) biosynthesis (glycan metabolism) in Escherichia coli O81 (strain ED1a).
